KMT2E (myeloid/lymphoid or mixed-lineage leukemia 5 (trithorax homolog, Drosophila))
Signalling relations curated in SPIKE. Organism: Homo sapiens.

- Member of: MLLs (family)
- Downstream: KMT2E activates (+) H3 by mrna stability, acting on H3C7 [Allis 2007, PMID 18022353]